Cytokine regulation by NFKB pathway and the interaction with stress response
壽The heat shock response and cytoprotection of the intestinal epithelium. Joshua J. Malago, et al. Cell Stress Chaperones. 2002 Apr;7(2):191-199. PMC514817, F1

Cytokine regulation by NFκB pathway and the interaction with stress response. Inflammatory agents activate NIK that in turn activates IKK (1) to phosphorylate IκB (2). Phosphorylated IκB is ubiquitinated (3) prior to proteasome degradation of IκB (4) that releases free p50-p65. The heterodimer p50-p65 translocates into the nucleus (5) for transcriptional activation of inflammatory cytokines (6) and IκB (7). Stress stimuli acts on constitutive HSPs (8) and activates cytoplasmic bound inactive monomeric HSF (9) by freeing binding Hsps. HSF then translocates into the nucleus (10), trimerises and activates HSE to produce HSPs (11). Both inducible and activated constitutive HSPs may suppress cytokine production by inhibiting activation of IKK (1), stabilizing NFκB/IκB complex (2), or maintaining p65 in the cytoplasm (5). The HSF may repress expression of inflammatory cytokines (6). Anti-inflammatory cytokines may inhibit IKK activation (1) or inflammatory gene expression (6). Over-expression of IκB stabilizes the NFκB/I&kappa:B complex (12) to inhibit degradation. Non-pathogenic bacteria abrogate ubiquitination (3).

Automatic matches of the figure's words to Homo sapiens gene names (unchecked): IRF6, IL10, MAP3K14, MAP4K4, CHUK, IKBKB, IKBKG, IKBKE, TBK1, FUT1, CD40, ARHGEF7, ASCC1, H3P40, RELA, SYT1, GORASP1, WNK1, PSMA1, PSMA2, PSMA3, PSMA4, PSMA5, PSMA6, PSMA7, PSMA8, PSMB1, PSMB10, PSMB2, PSMB3, PSMB4, PSMB5, PSMB6, PSMB7, PSMB8, PSMB9, PSMC1, PSMC2, PSMC3, PSMC4, PSMC5, PSMC6, PSMD1, PSMD10, PSMD11, PSMD12, PSMD13, PSMD14, PSMD2, PSMD3, PSMD4, PSMD5, PSMD6, PSMD7, PSMD8, PSMD9, PSME1, PSME2, PSME3, PSMF1, SEM1, USP5, HSPA12A, HSPA12B, HSPA13, HSPA14, HSPA1A, HSPA1B, HSPA1L, HSPA2, HSPA4, HSPA4L, HSPA5, HSPA6, HSPA8, HSPA9, HSPH1, HYOU1, HSD17B6, IL6, HSP90AA1, HSP90B1, TRAP1, HSP90AB1, DNAJB1, DNAJB1P1
